Reaction: NADP+ + 5beta-Pregnan-3alpha,21-diol-20-one <-> H+ + NADPH + 5beta-Pregnane-21-ol-3,20-dione (SABIO-RK)

Mus musculus: 3(or 17)alpha-hydroxysteroid dehydrogenase (EC 1.1.1.209), Akr1c21 (Q91WR5). Source: Characterization of two isoforms of mouse 3(17)alpha-hydroxysteroid dehydrogenases of the aldo-keto reductase family (PMID 15577209).
  5beta-Pregnan-3alpha,21-diol-20-one + NADP+ => NADPH + H+ + 5beta-Pregnane-21-ol-3,20-dione; tissue kidney; rate law Michaelis-Menten; recombinant; pH 7, 25 °C; concentration(NADP+) 0.00025 M, kcat/Km(5beta-Pregnan-3alpha,21-diol-20-one) 2.167e+05 M^-1 s^-1, kcat 0.2167 s^-1, Km(5beta-Pregnan-3alpha,21-diol-20-one) 1e-06 M